E3 ubiquitin-protein ligase RAD18 (gene RAD18, UniProt Q9NS91, HMDBP09297, locus 3p25-p24); also called Postreplication repair protein RAD18, RING finger protein 73, hHR18, hRAD18

Organism: Homo sapiens
Type: enzyme
EC: 2.3.2.27
Location: Nucleus
General function: Involved in nucleic acid binding
Specific function: E3 ubiquitin-protein ligase involved in postreplication repair of UV-damaged DNA. Postreplication repair functions in gap- filling of a daughter strand on replication of damaged DNA. Associates to the E2 ubiquitin conjugating enzyme UBE2B to form the UBE2B-RAD18 ubiquitin ligase complex involved in mono- ubiquitination of DNA-associated PCNA on 'Lys-164'. Has ssDNA binding activity
Domains: zf-C3HC4 (PF00097), SAP (PF02037)

Associated metabolites:
Adenosine monophosphate; Pyrophosphate; Adenosine triphosphate; Phosphate

Gene Ontology:
Function: protein binding; dna binding; nucleic acid binding; zinc ion binding; transition metal ion binding; ion binding; binding; metal ion binding; cation binding
Process: dna repair; dna metabolic process; cellular macromolecule metabolic process; macromolecule metabolic process; metabolic process

References:
PMID 14702039, PMID 15489334, PMID 18669648, PMID 19690332, PMID 15302935, PMID 17081983, PMID 19413330, PMID 17525332, PMID 16964243, PMID 18220336, PMID 19007248, PMID 10908344, PMID 17130289, PMID 17108083, PMID 18316726, PMID 18719106, PMID 16565220, PMID 10884424